Organism: Cupriavidus metallidurans (strain ATCC 43123 / DSM 2839 / NBRC 102507 / CH34) (Ralstonia metallidurans)

Member: Phosphatidylglycerol--prolipoprotein diacylglyceryl transferase, gene lgt (Rmet_2802), UniProt Q1LJK1, EC 2.5.1.145
  L-cysteinyl-[prolipoprotein] + a 1,2-diacyl-sn-glycero-3-phospho-(1'-sn-glycerol) = an S-1,2-diacyl-sn-glyceryl-L-cysteinyl-[prolipoprotein] + sn-glycerol 1-phosphate + H(+) [RHEA:56712]
  Location: Cell inner membrane; Multi-pass membrane protein
  Function: Catalyzes the transfer of the diacylglyceryl group from phosphatidylglycerol to the sulfhydryl group of the N-terminal cysteine of a prolipoprotein, the first step in the formation of mature lipoproteins.
  Evidence for the pathway: by sequence model

Pathway: lipoprotein biosynthesis (diacylglyceryl transfer) (protein modification) in Cupriavidus metallidurans (strain ATCC 43123 / DSM 2839 / NBRC 102507 / CH34) (Ralstonia metallidurans).
